Organism: Mus musculus

Ligands in cell-cell communication lists:
Ntf3 (Neurotrophin-3): listed by Baccin 2020, Cain 2020, CellChatDB v2, CellTalkDB, ConnectomeDB2025, LIANA mouse consensus, NicheNet v1, OmniPath ligrecextra, Skelly 2018, Yuzwa 2016; NT signalling; secreted signaling; inferred from the human pair; stimulation; GrowthFactor; secreted ligand; curators' verdict: not expressed; PMID 27908981, 22465479, 8621424
Bdnf (Neurotrophic factor BDNF precursor form): listed by Baccin 2020, Cain 2020, CellChatDB v2, CellTalkDB, ConnectomeDB2025, LIANA mouse consensus, NicheNet v1, OmniPath ligrecextra, Skelly 2018; NT signalling; secreted signaling; inferred from the human pair; stimulation; GrowthFactor; secreted ligand; curators' verdict: not expressed; PMID 27908981, 24714156, 7644540, 7679912, 9312147, 1645620, 21651720, 26899129, 28679669, 11855816, 9648856, 33606976, 21849472, 26740873, 23331499, 9775403
Ntf5: listed by Baccin 2020, Cain 2020, CellChatDB v2, ConnectomeDB2025, LIANA mouse consensus, NicheNet v1, Skelly 2018, Yuzwa 2016; NT signalling; secreted signaling; inferred from the human pair; GrowthFactor; secreted ligand; curators' verdict: not expressed; PMID 27908981, 11855816, 7679912
Ntn4 (Netrin-4): listed by CellChatDB v2, OmniPath ligrecextra; Netrin signalling; cell-cell contact; PMID 34531526
Adcyap1 (Pituitary adenylate cyclase-activating polypeptide): listed by NicheNet v1; predicted
BDNF1: listed by Yuzwa 2016
Mag (Myelin-associated glycoprotein): listed by NicheNet v1; predicted
Ngfr (Tumor necrosis factor receptor superfamily member 16): listed by OmniPath ligrecextra; stimulation; PMID 9927421, 10207144, 1375038
Ntf4 (Neurotrophin-4): listed by OmniPath ligrecextra; stimulation; PMID 11855816, 7679912, 29997244, 25241761, 27908981, 11738045, 9775403

Receptor: Ntrk2
Protein name: BDNF/NT-3 growth factors receptor